Organism: Homo sapiens

Regulation collected from pathway and interaction resources:
ERBB4 (Receptor tyrosine-protein kinase erbB-4) acts on [this gene product] [CellCall, HPRD, PhosphoPoint; PMID 10348342]
Binding partners, no direction known: FATE1 [HuRI, IntAct; PMID 21516116, 25416956, 32296183]

Intercellular roles and location: cell surface, cell surface ligand, ecm, ligand, plasma membrane transmembrane, secreted, transmembrane, transmembrane predicted
SignaLink pathways: Receptor tyrosine kinase

Target: NRG4
Identifier: Q8WWG1
Protein name: Pro-neuregulin-4, membrane-bound isoform